Manganese
Gallus gallus, Comparative Toxicogenomics Database, MeSH D008345

Manganese results in decreased expression of mRNA:
- IL1B, IL2 (PMID 22402883)

Manganese results in decreased expression of protein:
- IL1B, IL2 (PMID 22402883)

Manganese results in decreased activity of protein:
- LPL, MDH1 (PMID 17040939)

Manganese deficiency results in decreased expression of mRNA:
- BCL2 (PMID 24578216)

Manganese deficiency results in decreased expression of protein:
- BCL2 (PMID 24578216)

Manganese deficiency results in increased expression of mRNA:
- CDKN1A (PMID 24578216)

Manganese deficiency results in increased expression of protein:
- CDKN1A (PMID 24578216)

Manganese binds to protein:
- PCK2 (PMID 16819824)

Manganese results in increased activity of protein:
- SOD2 (PMID 17040939)

Manganese results in increased expression of mRNA:
- SOD2 (PMID 17040939)

Interactions in context:
- Manganese binds to [PCK2 protein binds to Phosphoenolpyruvate] (PMID 16819824)
- Manganese results in increased expression of and results in increased activity of SOD2 protein (PMID 21671088)
- Manganese results in increased activity of and results in increased expression of SP1 protein (PMID 21169227)

Effects on cell and tissue processes:
- Manganese deficiency results in decreased growth plate cartilage chondrocyte proliferation, in Tibia, Growth Plate, Chondrocytes (PMID 24578216)
- Manganese deficiency results in increased positive regulation of apoptotic process, in Tibia, Growth Plate, Chondrocytes (PMID 24578216)
